NDP-alpha-D-glucoses (cpd27652) in ModelSEED biochemistry

formula C11H18O14P2R2, charge -2; SMILES *[C@@H]1[C@H](O)[C@@H](COP(=O)([O-])OP(=O)([O-])O[C@H]2O[C@H](CO)[C@@H](O)[C@H](O)[C@H]2O)O[C@H]1*

Synonyms: a nucleoside diphosphate-alpha-D-glucose; nucleoside diphosphate-alpha-D-glucose

MetaCyc NDP-alpha-D-glucoses

Formed in:
- Glucose-1-phosphate + Nucleoside-Triphosphates <=> PPi + NDP-alpha-D-glucoses (rxn22294, EC 2.7.7.-)
Consumed in:
- NDP-alpha-D-glucoses <=> H2O + NDP-4-dehydro-6-deoxy-D-glucose (rxn22295, EC 4.2.1.-)
- 3-Phosphoglycerate + NDP-alpha-D-glucoses <=> 2-O-(alpha-D-Glucopyranosyl)-3-phospho-D-glycerate + Nucleoside-Diphosphates (rxn25196, EC 2.4.1.266)
- D-Glucose + NDP-alpha-D-glucoses <=> TRHL + Nucleoside-Diphosphates (rxn41403, EC 2.4.1.245)